Reaction: N-Diacetylchitobiose (MNXM163858) + 4-nitrophenol (MNXM526) = p-Nitrophenyl-N,N'-diacetylchitobiose (MNXM168796) + H2O (WATER)
Not balanced or not checked.
Compounds:
- N-Diacetylchitobiose (MNXM163858; sabiorkM:26192)
- 4-nitrophenol (MNXM526; chebi:57917), C6H4NO3, charge -1, SMILES O=[N+]([O-])C1=CC=C([O-])C=C1
- p-Nitrophenyl-N,N'-diacetylchitobiose (MNXM168796; sabiorkM:28140), C28H42N4O17, charge 0, SMILES CC(O)=N[C@H]1[C@H](O[C@H]2[C@H](O)[C@@H](N=C(C)O)[C@@](O[C@@H]([C@H](O)[C@@H](N)C=O)[C@H](O)CO)(C3=CC=C([N+](=O)[O-])C=C3)O[C@@H]2CO)O[C@H](CO)[C@@H](O)[C@@H]1O
- H2O (WATER; mnx:WATER), H2O, charge 0, SMILES [H]O[H]

The same reaction in each source database:
- SABIO-RK: H2O + p-Nitrophenyl-N,N'-diacetylchitobiose = p-Nitrophenol + N-Diacetylchitobiose

Names: chitinase
EC numbers: 3.2.1.14 (chitinase)
Source identifiers: SABIO-RK 12922
MetaNetX MNXR131599
